Regulon: MerR regulon
Species: Burkholderia xenovorans LB400
Database: RegPrecise 3
Biological process: Mercury resistance
Effector: Mercury ion, (Hg2+)
Regulator family: MerR
Regulator locus tag: Bxe_A0237, Bxe_C1217
Regulog: MerR - Burkholderia
Regulator type: Transcription factor
Regulation mode: activator
Size: 8 genes in 2 operons
Method: comparative genomics reconstruction; positions are relative to the first gene's start codon

Regulated operons:
- merT-merP-merC-merA-merD-merE. Site: ACTCCGTACATGACTACGGAAG at -63 (score 6.1). Genes: merT (Bxe_C1216): Mercury uptake inner membane protein; merP (Bxe_C1215): Periplasmic mercury (+2) binding protein; merC (Bxe_C1214): Mercury uptake inner membane protein; merA (Bxe_C1213): Mercuric ion reductase (EC 1.16.1.1); merD (Bxe_C1212): Mercuric resistance operon coregulator; merE (Bxe_C1211): Putative mercury resistance protein.
- merT-merP. Site: ACTCCGTACTCAGGTACGCACC at -57 (score 5.8). Genes: merT (Bxe_A0238): Mercury uptake inner membane protein; merP (Bxe_A0239): Periplasmic mercury (+2) binding protein.
